AKT(PKB) activation signaling ( Insulin receptor signaling (D. melanogaster) )
Source: INOH, through Pathway Commons. Organism: Homo sapiens.
Genes (1): PDPK1
Small molecules (2): 1-phosphatidyl-1D-myo-inositol 3,4,5-trisphosphate; 1-phosphatidyl-1D-myo-inositol 4,5-bisphosphate
The pairs below are inferred automatically from reactions and complexes. Any citations are for those, not for the pair itself. Where INOH names a whole class, such as kinases, every member is listed, tested or not.

Binary relations derived from the pathway's reactions:
1-phosphatidyl-1D-myo-inositol 3,4,5-trisphosphate affects PDPK1 [PMID 17373657, 17988211, 18226095].
1-phosphatidyl-1D-myo-inositol 4,5-bisphosphate is used to produce 1-phosphatidyl-1D-myo-inositol 3,4,5-trisphosphate [PMID 10508235, 11406365, 12461567, 13678960, 15653324, 15734146 and 11 more].